Reaction: Cyanidin 3-O-rutinoside = Cyanidin-3-(p-coumaroyl)-rutinoside-5-glucoside
Not balanced or not checked.

The same reaction in each source database:
- ModelSEED: Cyanidin 3-O-rutinoside = Cyanidin-3-(p-coumaroyl)-rutinoside-5-glucoside

Names: R07900

Source identifiers: ModelSEED rxn07690
MetaNetX MNXR196052
